Pathway figure: ER stress induces upregulation of transcription factor Tbx20 and downstream Bmp2 signaling to promote cardiomyocyte survival
Paper: ER stress induces upregulation of transcription factor Tbx20 and downstream Bmp2 signaling to promote cardiomyocyte survival. Shreya Das, et al. J Biol Chem. 2023 Apr;299(4):103031. PMC10036653, F8
Candidate Homo sapiens genes, from OCR of the figure and alias matching: ATF6, TBX20, BMP2

Caption: Model for endoplasmic reticulum (ER) stress–mediated upregulation of T-box transcription factor 20 (Tbx20) resulting in increased cardiomyocyte survival. ER stress induction for short interval results in upregulation of activating transcription factor 6 (Atf6) pathway of unfolded protein response (UPR). Full-length Atf6 is cleaved (Atf6-p50), and it translocates to the nucleus where it increases the transcription of Tbx20. Increase in the level of Tbx20 results in upregulation of its downstream signaling cascade consisting of bone morphogenetic protein 2 (Bmp2)–pSmad1/5/8. Increased expression of Bmp2–pSmad1/5/8 further results in increased cardiomyocyte proliferation, thereby restoring homeostasis and increasing the survival of cardiomyocyte post ER stress induction. Tbx20 also helps in restoration of homeostasis by decreasing apoptosis, fibrosis, and reactive oxygen levels (ROS) levels during ER stress. Increased expression of Tbx20 during ER stress also helps to maintain the total pool of Atf6 during ER stress. A prolonged ER stress however results in decreased expression of cleaved Atf6 (Atf6-p50). This in turn results in decrease in the expression of Tbx20, and it downstreams Bmp2–pSmad1/5/8 signaling molecules resulting in decreased cardiomyocyte proliferation and increased cardiomyocyte apoptosis. Ectopic administration of recombinant Bmp2 protein results in upregulation of Bmp2, which in turn upregulates Tbx20 in a feed-forward mechanism, thereby restoring homeostasis by increasing cardiomyocyte proliferation.
